A drug group

This drug group is Pentoxyverine.
KEGG drug group DG01084

## Members
  D08334  Pentoxyverine (INN)
  D01260  Pentoxyverine citrate (JP18)  <JP>
  D08335  Pentoxyverine hydrochloride

## Comment
  ATC code: R05DB05
